Reaction: NADPH(4-) (CHEBI:57783) + 2 iron(3+) (CHEBI:29034) => NADP(3-) (CHEBI:58349) + 2 iron(2+) (CHEBI:29033) + hydron (CHEBI:15378)

Mechanism proposal 1 (rating 3 of 3): The overall reaction is the oxidation of NADPH to NADP and the reduction of cytochrome P450, or other protein substrate. Both two-electron and four-electron reduced enzyme species have been detected in vitro. It is not yet known if CYPOR is reduced to the two-, three- or four-electron form during catalytic turnover in vivo. However, it has been proposed that the electron transfer leading to the four-electron reduced species is unlikely to have any biological significance.A hydride ion is transferrred from NADPH to FAD. FAD then transfers electrons to FMN which in turn passes them on to the heme of cytochrome P450. Electrons are transferred from FADH2 one at a time resulting in the formation of FMNH* and FADH* radical intermediates.
Step 1. NADP eliminates a hydride ion, which adds to FAD, with concomitant deprotonation of water at the FAD N1. Cys630 is partially responsible for the proper orientation of the nicotinamide ring by making a van der Waals contact with the C4 atom and promoting hydride transfer by stabilising the transient carbocation formed upon release of the hydride ion. The nicotinamide ring of NADP+ is displaced by Trp677.
Step 2. Water deprotonates the N1, initiating a single electron transfer from FAD to FMN, with concomitant deprotonation of water at the FMN N5.
Step 3. Water deprotonates Cys630, which deprotonates Ser457 which deprotonates FAD facilitating the second single electron transfer from FAD to FMN. Ser457 stabilises the semiquinone form of FAD. It has also been proposed that Ser457, in conjunction with Asp675 and Cys630, forms a hydrogen bond network that may promote proton release from the semiquinone [PMID:11371558]. The identity of the species accepting this proton is unclear, and we assume water fulfils this role.
Step 4. FMN transfers a single electron to the hemoprotein.
Step 5. Water deprotonates the FMN, facilitating the transfer of the second single electron to the hemoprotein.
Chemical components: native state of cofactor regenerated, intermediate terminated, overall product formed, native state of enzyme regenerated, hydride transfer, proton relay, aromatic bimolecular nucleophilic addition, electron transfer, radical formation, intermediate formation, redox reaction, cofactor used, overall reactant used, aromatic unimolecular elimination by the conjugate base, proton transfer, radical termination
References: (PMID:11371558); (PMID:18681889); (PMID:9237990); (PMID:26307151); (PMID:19171935); (PMID:21345800); (PMID:22982532); (PMID:21265736); (PMID:27189945); (PMID:12773143); (PMID:23332101)

Catalytic residues:
- Ser457 (Ser457 in PDB 1amo chain A, CATH 2.40.30.10): hydrogen bond acceptor, hydrogen bond donor, proton acceptor, proton donor, proton relay, radical stabiliser
- Cys630 (Cys630 in PDB 1amo chain A, CATH 3.40.50.80): electrostatic stabiliser, hydrogen bond donor, proton acceptor, proton donor, proton relay, steric role, van der waals interaction
- Trp677 (Trp677 in PDB 1amo chain A, CATH 3.40.50.80): steric role
- Asp675 (Asp675 in PDB 1amo chain A, CATH 3.40.50.80): hydrogen bond acceptor, modifies pKa

The enzyme is NADPH-hemoprotein reductase (EC 1.6.2.4), M-CSA entry 117. Reference protein: Por (P00388) of Rattus norvegicus (Rat).
Rat NADPH-cytochrome P450 oxidoreductase (CYPOR) catalyses the transfer of electrons from NADPH to a range of cytochrome P450 proteins. Other electron acceptors include heme oxygenase, cytochrome b5 and fatty-acid elongase. It is a 78kDa protein and is attached to the cytoplasmic side of the endoplasmic reticulum and the outer membrane of the nuclear envelope by a hydrophobic N-terminal membrane anchor. The FAD and FMN containing domains are linked by a flexible peptide hinge and it is thought that CYPOR evolved after a fusion of genes encoding for a FMN-containing flavodoxin and a FAD- binding ferredoxin-NADP reductase.
